MNXR155305: Chloride transport out via proton antiport (1:1) (periplasm)

Reaction: PMF [side 1] + chloride [side 1] = PMF [side 2] + chloride [side 2]
Mass and charge balanced. Transport between compartments.
Compounds:
- PMF (MNXM01; mnx:PMF), H, charge 1, SMILES [H+]
- chloride (MNXM735978; chebi:17996), Cl, charge -1, SMILES [Cl-]

The same reaction in each source database:
- BiGG CLt3_1pp (Chloride transport out via proton antiport (1:1) (periplasm)): Chloride [periplasm] + H+ [periplasm] = Chloride [cytosol] + H+ [cytosol]
